# atrochrysone-2-carbonyl-[acyl-carrier protein] synthase
KEGG ortholog K15415
Symbol: TPCC, MDPG, GEDC, ACAS
EC: 2.3.1.336

Functional classification
- KEGG Orthology (KO) > Brite Hierarchies > Protein families: metabolism > Polyketide biosynthesis proteins
- Polyketide biosynthesis proteins > Polyketide synthase (PKS) > Iterative type I PKS > Fungal nonreducing PKS (NR-PKS)

References
- Bok JW et al. Chromatin-level regulation of biosynthetic gene clusters. Nat Chem Biol 5:462-4 (2009) PMID:19448638
- Throckmorton K et al. Redundant synthesis of a conidial polyketide by two distinct secondary metabolite clusters in Aspergillus fumigatus. Environ Microbiol 18:246-59 (2016) PMID:26242966
